Organism: Mus musculus

Ligands in cell-cell communication lists:
- A0A3Q4EGK3: listed by OmniPath ligrecextra; inhibition
- Dcn (Decorin): listed by OmniPath ligrecextra; inhibition
- Emilin1 (EMILIN-1): listed by OmniPath ligrecextra; inhibition; PMID 21900405, 16474430, 17934056, 20519943, 2190045, 14557817
- Fmod (Fibromodulin): listed by OmniPath ligrecextra; inhibition; PMID 8093006
- Fst (Follistatin): listed by OmniPath ligrecextra; stimulation
- Inhba (Inhibin beta A chain): listed by OmniPath ligrecextra; inhibition
- Inhbb (Inhibin beta B chain): listed by OmniPath ligrecextra; inhibition
- Inhbc (Inhibin beta C chain): listed by OmniPath ligrecextra; inhibition
- Inhbe (Inhibin beta E chain): listed by OmniPath ligrecextra; inhibition
- Lefty1 (Left-right determination factor 1): listed by OmniPath ligrecextra; inhibition
- Lefty2 (Left-right determination factor 2): listed by OmniPath ligrecextra; inhibition
- Q80YQ1: listed by OmniPath ligrecextra; stimulation; PMID 21900405, 22943793, 8349738

Receptor: Q91YU7